MNXR164679: reaction in the MetaNetX namespace

Reaction: 7-(5-amino-3,6-dioxocyclohexa-1,4-dien-1-yl)-7-hydroxy-2,6-dimethyl-3,5-dioxoheptanoyl-[rifamycin PKS] + a reduced two electron carrier = 7-(3-amino-2,5-dihydroxyphenyl)-7-hydroxy-2,6-dimethyl-3,5-dioxoheptanoyl-[rifamycin PKS] + Acceptor
Not balanced or not checked.
Compounds:
- 7-(5-amino-3,6-dioxocyclohexa-1,4-dien-1-yl)-7-hydroxy-2,6-dimethyl-3,5-dioxoheptanoyl-[rifamycin PKS] (MNXM1089690; metacycM:CPD-21867), C29H40N4O14PS*2, charge -1, SMILES [*]N[C@@H](COP(=O)([O-])OCC(C)(C)[C@@H](O)C(=O)NCCC(=O)NCCSC(=O)C(C)C(=O)CC(=O)C(C)C(O)C1=CC(=O)C=C(N)C1=O)C([*])=O
- a reduced two electron carrier (MNXM36; metacycM:Donor-H2), H4*, charge 0, SMILES [H][*]([H])([H])[H]
- 7-(3-amino-2,5-dihydroxyphenyl)-7-hydroxy-2,6-dimethyl-3,5-dioxoheptanoyl-[rifamycin PKS] (MNXM1089846; metacycM:Tetraketide-OH-Rifamycin-PKS), C29H42N4O14PS*2, charge -1, SMILES [*]N[C@@H](COP(=O)([O-])OCC(C)(C)[C@@H](O)C(=O)NCCC(=O)NCCSC(=O)C(C)C(=O)CC(=O)C(C)C(O)C1=CC(O)=CC(N)=C1O)C([*])=O
- Acceptor (MNXM8975; keggC:C00028)

The same reaction in each source database:
- MetaCyc RXN-20248: 7-(3-amino-2,5-dihydroxyphenyl)-7-hydroxy-2,6-dimethyl-3,5-dioxoheptanoyl-[rifamycin PKS] + an oxidized electron carrier => 7-(5-amino-3,6-dioxocyclohexa-1,4-dien-1-yl)-7-hydroxy-2,6-dimethyl-3,5-dioxoheptanoyl-[rifamycin PKS] + a reduced two electron carrier
